Automatic matches of the figure's words to Homo sapiens gene names (unchecked): YY1AP1, SGMS1, YWHAQ

Caption: . Schematic representation of a model for the major molecular mechanism of biological effect of miR-590-3p via Hippo pathway in CRC.
Paper: MiR-590-3p promotes proliferation and metastasis of colorectal cancer via Hippo pathway. Zhen-Qiang Sun, et al. Oncotarget. 2017 Aug 29;8(35):58061-58071. PMC5601633, F7
Pathway figure: MiR-590-3p promotes proliferation and metastasis of colorectal cancer via Hippo pathway
